PPARGC1B, peroxisome proliferator-activated receptor gamma, coactivator 1 beta (Homo sapiens)

Lipid-related gene in the LIPID MAPS Proteome Database (LMP001603). Gene ID 133522. UniProt Q86YN6.

Synonyms: ERRL1; PERC; PGC-1(beta); PGC1B
Map Location: 5q32
Summary: The protein encoded by this gene stimulates the activity of several transcription factors and nuclear receptors, including estrogen receptor alpha, nuclear respiratory factor 1, and glucocorticoid receptor. The encoded protein may be involved in fat oxidation, non-oxidative glucose metabolism, and the regulation of energy expenditure. This protein is downregulated in prediabetic and type 2 diabetes mellitus patients. Certain allelic variations in this gene increase the risk of the development of obesity. Three transcript variants encoding different isoforms have been found for this gene. [provided by RefSeq, Mar 2010]
Function: Plays a role of stimulator of transcription factors and nuclear receptors activities. Activates transcritional activity of estrogen receptor alpha, nuclear respiratory factor 1 (NRF1) and glucocorticoid receptor in the presence of glucocorticoids. May play a role in constitutive non-adrenergic-mediated mitochondrial biogenesis as suggested by increased basal oxygen consumption and mitochondrial number when overexpressed. May be involved in fat oxidation and non-oxidative glucose metabolism and in the regulation of energy expenditure. Induces the expression of PERM1 in the skeletal muscle in an ESRRA-dependent manner. {ECO
Induction: Repressed by saturated fatty acids such as palmitate and stearate in skeletal muscle cells. Induced by insulin and reduced by aging in skeletal muscle biopsies. Down-regulated in type 2 diabetes mellitus subjects as well as in pre-diabetics.
Similarity: Contains 1 RRM (RNA recognition motif) domain.
Subcellular Location: Nucleus .
Subunit: Interacts with hepatocyte nuclear factor 4-alpha/HNF4A, Sterol regulatory binding transcription factor 1/SREBF1, PPAR- alpha/PPARA, thyroid hormone receptor beta/THRB and host cell factor/HCFC1. Interacts with estrogen-related receptor gamma/ESRRG and alpha/ESRRA. Interacts with PRDM16 (By similarity). Interacts with estrogen receptor alpha/ESR1. {ECO
Tissue Specificity: Ubiquitous with higher expression in heart, brain and skeletal muscle. {ECO
GO function: AF-2 domain binding (IPI); estrogen receptor binding (IDA); ligand-dependent nuclear receptor transcription coactivator activity (IDA); nucleotide binding (IEA); receptor activator activity (IDA); RNA binding (NAS); RNA polymerase II transcription cofactor activity (IDA)
GO process: actin filament organization (IEA); bone trabecula formation (IEA); cellular lipid metabolic process (TAS); cellular response to reactive oxygen species (IEA); intracellular estrogen receptor signaling pathway (IDA); negative regulation of transcription, DNA-templated (IEA); ossification (IEA); positive regulation of alkaline phosphatase activity (IEA); positive regulation of bone resorption (IEA); positive regulation of osteoclast differentiation (IEA); positive regulation of phosphorylation (IEA); positive regulation of receptor activity (IDA); positive regulation of transcription from RNA polymerase II promoter (IDA); regulation of transcription, DNA-templated (IDA); response to cAMP (IEA); response to glucocorticoid (IEA); small molecule metabolic process (TAS); transcription from mitochondrial promoter (IEA); transcription from RNA polymerase II promoter (IDA)
GO component: mediator complex (IDA); mitochondrion (IEA); nucleoplasm (TAS); nucleus (IDA)
Domains: Nucleotide-binding alpha-beta plait domain; RNA recognition motif domain